Pathway figure: Signaling pathways that were involved in exosomes/MVs mediated pro‐regenerative capacity in cutaneous wound healing, bone regeneration, hindlimb ischemia, and vascular injury repair
Paper: Stem Cell‐Derived Extracellular Vesicles as a Novel Potential Therapeutic Tool for Tissue Repair. Bi Chen, et al. Stem Cells Transl Med. 2017 Sep;6(9):1753-1758. PMC5689748, F2
Candidate Homo sapiens genes, from OCR of the figure and alias matching: WNT4, RPS4X, WNT16, PIK3R6, WNT10B, PIK3R3, WNT1, WNT8B, WNT2B, MAPK3, WNT7A, WNT11, PIK3CD, PIK3CG, PIK3R5, WNT2, WNT8A, WNT3A, WNT5B, WNT9A, WNT9B, WNT3, PIK3R4, WNT7B, PIK3CB, WNT5A, WNT6, PIK3CA, WNT10A

Caption: Schematic representation of signaling pathways that were involved in exosomes/MVs mediated pro‐regenerative capacity in cutaneous wound healing, bone regeneration, hindlimb ischemia, and vascular injury repair. The mechanisms of tissue recovery following EVs treatment have been attributed in part to the ability of exosomes/MVs to promote angiogenesis at the site of injury. Exosomes/MVs can promote bone regeneration through modulating the osteogenic differentiation of recipient BMSCs. Exosomes/EVs treatment can promote the cutaneous wound healing process, while excessive scar formation can be prevented in later stages. Exosomes/MVs‐shuttled miRNAs have been demonstrated to reduce inflammation by modulating target proteins in inflammatory signaling pathway during wound healing. Abbreviations: ‐, the specific signaling pathway has not been identified; BMSC, bone marrow mesenchymal stem cell; EV, extracellular vesicle; miRNA, microRNA; MV, microvesicle.
